Sarm1 (MGI:MGI:2136419)
GO-CAM causal activity model. Organism: Mus musculus.

Annotated activities:
- Sarm1 acts causally upstream of or within response to glucose [mutant phenotype: PMID 17724133]
- Sarm1 acts causally upstream of or within regulation of apoptotic process (occurs in hippocampus) [mutant phenotype: PMID 17724133]
- Sarm1 has protein binding; input Mapk10 [physical interaction: PMID 17724133]
Other statements:
- Sarm1 (located in cytoplasm (part of brain; part of neuron)) [direct assay: PMID 17724133]
- Sarm1 (located in microtubule cytoskeleton (part of brain)) [direct assay: PMID 17724133]
- Sarm1 (located in mitochondrial outer membrane (part of brain)) [direct assay: PMID 17724133]